A compound

Properties:
  Formula: C22H25NO5
  Exact mass: 383.1733
  Mol weight: 383.44

Reactions:
  this compound + 4 Reduced ferredoxin + 2 Oxygen + 4 H+ <=> Aureothin + 4 Oxidized ferredoxin + 3 H2O (R12324, EC 1.14.15.37)
  this compound + 2 Reduced ferredoxin + Oxygen + 2 H+ <=> (7R)-7-Hydroxyluteothin + 2 Oxidized ferredoxin + H2O (R12325, EC 1.14.15.37)
  S-Adenosyl-L-methionine + Demethylluteothin <=> S-Adenosyl-L-homocysteine + this compound (R12336, EC 2.1.1.353)

The compound described above: Luteothin
KEGG compound C22079
Also called: Deoxyaureothin; 2-[(3E,5E)-3,5-Dimethyl-6-(4-nitrophenyl)hexa-3,5-dien-1-yl]-6-methoxy-3,5-dimethyl-4H-pyran-4-one

Cross-references:
  PubChem: 384585138
  ChEBI: 142840
